Hepatocyte Apoptosis
Rostock disease maps (immune cells, liver, lysosome). Organism: Homo sapiens.

Steps:
- TNF [Immune Cell] => TNF (transport; PMID 27100893)
- TNF activates TNFRSF1A [Hepatocyte] (PMID 19366914)
- TNFRSF1A [Hepatocyte] activates TRADD [Hepatocyte] (PMID 28213794)
- TRADD [Hepatocyte] activates FADD [Hepatocyte] (PMID 19366914)
- FADD [Hepatocyte] activates CASP8 [Hepatocyte] (PMID 29038621)
- FADD [Hepatocyte] activates NOX [Hepatocyte] (PMID 23508943)
- CASP8 [Hepatocyte] activates BID [Hepatocyte] (PMID 27100893)
- CASP8 [Hepatocyte] activates CASP3 [Hepatocyte] (PMID 27100893)
- BID [Hepatocyte] activates BAX [Hepatocyte Mitochondria] (PMID 27100893)
- DIABLO [Hepatocyte Mitochondria] => DIABLO [Hepatocyte] (transport; catalysed by BAX [Hepatocyte Mitochondria]; PMID 27100893)
- CTSB [hepatocyte lysosome] => CTSB [Hepatocyte] (catalysed by BAX [Hepatocyte Mitochondria]; PMID 30343320)
- DIABLO [Hepatocyte] inhibits iaps (XIAP:BIRC2:BIRC3:BIRC7:BIRC5) {Family} [Hepatocyte] (PMID 27100893)
- iaps (XIAP:BIRC2:BIRC3:BIRC7:BIRC5) {Family} [Hepatocyte] inhibits CASP3 [Hepatocyte] (PMID 27100893)
- CASP3 [Hepatocyte] inhibits DFFA [Hepatocyte] (PMID 27100893)
- CASP3 [Hepatocyte] inhibits parps (PARP1) {Family} [Hepatocyte] (PMID 27100893)
- DFFA [Hepatocyte] inhibits CAD [Hepatocyte] (PMID 27100893)
- CAD [Hepatocyte] activates site of dna damage [Hepatocyte nucleus] (PMID 30343320)
- site of dna damage [Hepatocyte nucleus] activates apoptotic process [Hepatocyte nucleus] (PMID 27100893)
- site of dna damage [Hepatocyte nucleus] activates TP53 [Hepatocyte nucleus] (PMID 27100893)
- TP53 [Hepatocyte nucleus] activates BAX [Hepatocyte Mitochondria] (PMID 27100893)
- TP53 [Hepatocyte nucleus] activates apoptotic process [Hepatocyte nucleus] (PMID 27100893)
- parps (PARP1) {Family} [Hepatocyte] inhibits site of dna damage [Hepatocyte nucleus] (PMID 30343320)
- CTSB [Hepatocyte] => CASP12 [Hepatocyte] (PMID 30343320)
- CASP12 [Hepatocyte] => caspases (CASP3:CASP6:CASP7) {Family} [Hepatocyte] (PMID 30343320)
- CASP12 [Hepatocyte] activates caspases (CASP3:CASP6:CASP7) {Family} [Hepatocyte] (PMID 30343320)
- caspases (CASP3:CASP6:CASP7) {Family} [Hepatocyte] => apoptotic process [Hepatocyte nucleus] (PMID 30343320)
- NOX [Hepatocyte] activates ros [Hepatocyte] (PMID 23508943)
- ros [Hepatocyte] activates destruction of pathogens [Hepatocyte] (PMID 23508943)
- ros [Hepatocyte] activates LYN [Hepatocyte] (tags:probabilistic; PMID 27100893)
- ros [Hepatocyte] inhibits ERK [Hepatocyte] (tags:probabilistic; PMID 23508943)
- ros [Hepatocyte] activates CASP8 [Hepatocyte] (tags:probabilistic; PMID 30343320)
- LYN [Hepatocyte] activates INPP5D [Hepatocyte] (PMID 23508943)
- INPP5D [Hepatocyte] inhibits AKT [Hepatocyte] (PMID 23508943)
- AKT [Hepatocyte] activates MCL1 [Hepatocyte] (PMID 23508943)
- MCL1 [Hepatocyte] inhibits apoptotic process [Hepatocyte nucleus] (PMID 23508943)
- MCL1 [Hepatocyte] inhibits BAX [Hepatocyte Mitochondria] (PMID 23508943)
- ERK [Hepatocyte] activates MCL1 [Hepatocyte] (PMID 24709704)
- ERK [Hepatocyte] inhibits CASP8 [Hepatocyte] (PMID 23508943)
- FASLG [Immune Cell] activates FAS [Hepatocyte] (PMID 19141537)
- FAS [Hepatocyte] activates FADD [Hepatocyte] (PMID 29038621)
- nadp [Hepatocyte] => nadph [Hepatocyte] (catalysed by NOX4 [Hepatocyte]; PMID 30343320)
- CYCS [Hepatocyte] + CASP9 [Hepatocyte] + APAF1 [Hepatocyte] => casp9:apaf (CASP9:APAF1:CYCS) [Hepatocyte] (association; PMID 27100893)
- casp9:apaf (CASP9:APAF1:CYCS) [Hepatocyte] activates CASP3 [Hepatocyte] (PMID 27100893)
- casp9:apaf (CASP9:APAF1:CYCS) [Hepatocyte] => caspases (CASP3:CASP6:CASP7) {Family} [Hepatocyte] (PMID 30343320)
- ap-1 (FOS:ATF:JDP2:JUN) [Hepatocyte] => ap-1 (FOS:ATF:JDP2:JUN {phosphorylated}) [Hepatocyte nucleus] (catalysed by MAPKs (MAPK8:MAPK9:MAPK10) {family} [Hepatocyte]; PMID 30343320)
- BBC3 gene [Hepatocyte nucleus] => BBC3 [Hepatocyte nucleus] (transcription; catalysed by ap-1 (FOS:ATF:JDP2:JUN {phosphorylated}) [Hepatocyte nucleus], DDIT3 [Hepatocyte]; PMID 30343320)
- BBC3 [Hepatocyte nucleus] => BBC3 [Hepatocyte] (PMID 30343320)
- BBC3 [Hepatocyte] => BAX [Hepatocyte Mitochondria] (PMID 30343320)
- FOXO3 [Hepatocyte] => FOXO3 {phosphorylated at pho} [Hepatocyte nucleus] (catalysed by PLD2 [Hepatocyte], PPP2CA [Hepatocyte]; PMID 30343320)
- BCL2L11 gene [Hepatocyte nucleus] => BCL2L11 [Hepatocyte nucleus] (translation; catalysed by FOXO3 {phosphorylated at pho} [Hepatocyte nucleus]; PMID 30343320)
- CYCS [Hepatocyte Mitochondria] => CYCS [Hepatocyte] (transport; PMID 27100893)
- fatty acid [Hepatocyte] activates GSK3A [Hepatocyte] (PMID 30343320)
- fatty acid [Hepatocyte] activates GSK3B [Hepatocyte] (PMID 30343320)
- fatty acid [Hepatocyte] => PPP2CA [Hepatocyte] (PMID 30343320)
- fatty acid [Hepatocyte] => PLD2 [Hepatocyte] (PMID 30343320)
- ca2+ [Hepatocyte ER] => ca 2+ [Hepatocyte] (transport; catalysed by ITPR1 [Hepatocyte ER], fatty acid [Hepatocyte]; PMID 30343320)
- DDIT3 [Hepatocyte ER] => DDIT3 [Hepatocyte] (catalysed by fatty acid [Hepatocyte]; PMID 30343320)
- fatty acid [Hepatocyte] activates NOX4 [Hepatocyte] (PMID 30343320)
- GSK3A [Hepatocyte] => MAPKs (MAPK8:MAPK9:MAPK10) {family} [Hepatocyte] (PMID 30343320)
- GSK3B [Hepatocyte] => MAPKs (MAPK8:MAPK9:MAPK10) {family} [Hepatocyte] (PMID 30343320)
- ca 2+ [Hepatocyte] => CAPN [Hepatocyte] (PMID 30343320)
- CAPN [Hepatocyte] => CASP12 [Hepatocyte] (PMID 30343320)
- NOX4 [Hepatocyte] => ros [Hepatocyte] (PMID 30343320)
- CFLAR gene [Hepatocyte nucleus] => CFLAR [Hepatocyte nucleus] (transcription; catalysed by NFAT [Hepatocyte nucleus]; PMID 27100893)
- CFLAR [Hepatocyte nucleus] => CFLAR [Hepatocyte] (transport; PMID 27100893)
- CFLAR [Hepatocyte] inhibits CASP8 [Hepatocyte] (PMID 27100893)
- BCL2 gene [Hepatocyte nucleus] => BCL2 [Hepatocyte nucleus] (transcription; catalysed by NFAT [Hepatocyte nucleus]; PMID 27100893)
- BCL2 [Hepatocyte nucleus] => BCL2 [Hepatocyte] (transport; PMID 27100893)
- BCL2 [Hepatocyte] inhibits BAX [Hepatocyte Mitochondria] (PMID 27100893)
- ca2+ [Hepatocyte ER] => ca2+ [Hepatocyte] (transport; catalysed by ITPR1 {open} [Hepatocyte ER]; PMID 27100893)
- ca2+ [Hepatocyte] activates calcineurin (Calcineurin_Regulatory (PPP3R1:PPP3R2) {Family}:Calcineurin_Catalytic (PPP3CA:PPP3CB:PPP3CC) {Family}) [Hepatocyte] (PMID 27100893)
- calcineurin (Calcineurin_Regulatory (PPP3R1:PPP3R2) {Family}:Calcineurin_Catalytic (PPP3CA:PPP3CB:PPP3CC) {Family}) [Hepatocyte] activates nfat (NFATC1:NFATC2:NFATC3:NFATC4:NFAT5) {Family} [Hepatocyte] (PMID 27100893)
- nfat (NFATC1:NFATC2:NFATC3:NFATC4:NFAT5) {Family} [Hepatocyte] => NFAT [Hepatocyte nucleus] (transport; PMID 27100893)
- pip2 [Hepatocyte] => dag [Hepatocyte] (catalysed by PLC [Hepatocyte]; PMID 27100893)
- pip2 [Hepatocyte] => ip3 [Hepatocyte] (catalysed by PLC [Hepatocyte]; PMID 27100893)
- ip3 [Hepatocyte] activates ITPR1 {open} [Hepatocyte ER] (PMID 27100893)
- PAMP Receptor [Hepatocyte] activates nfkb (REL:NFKB1) [Hepatocyte] (PMID 27100893)
- nfkb (REL:NFKB1) [Hepatocyte] inhibits apoptotic process [Hepatocyte nucleus] (PMID 23508943)
- fibrinogen (FGA:FGB:FGG) activates mac1 (ITGAM:ITGB2) [Hepatocyte] (PMID 30343320)
- mac1 (ITGAM:ITGB2) [Hepatocyte] activates ERK [Hepatocyte] (PMID 23508943)
- mac1 (ITGAM:ITGB2) [Hepatocyte] activates NOX [Hepatocyte] (PMID 23508943)
- mac1 (ITGAM:ITGB2) [Hepatocyte] activates PI3K [Hepatocyte] (PMID 23508943)
- mac1 (ITGAM:ITGB2) [Hepatocyte] activates MPO [Hepatocyte] (PMID 23508943)
- PI3K [Hepatocyte] activates AKT [Hepatocyte] (PMID 23508943)
- MPO [Hepatocyte] => MPO (transport; PMID 23508943)
- MPO activates mac1 (ITGAM:ITGB2) [Hepatocyte] (PMID 23508943)
- EGF activates EGFR [Hepatocyte] (PMID 27775071)
- EGFR [Hepatocyte] activates PLC [Hepatocyte] (PMID 27775071)
- EGFR [Hepatocyte] activates ERK [Hepatocyte] (PMID 27775071)
- lxa4 activates FPR2 [Hepatocyte] (PMID 24709704)
- FPR2 [Hepatocyte] may inhibit nfkb (REL:NFKB1) [Hepatocyte] (PMID 24709704)
- FPR2 [Hepatocyte] may inhibit MPO [Hepatocyte] (PMID 24709704)
- rve1 activates BLT1 [Hepatocyte] (PMID 24709704)
- BLT1 [Hepatocyte] may inhibit MCL1 [Hepatocyte] (PMID 24709704)
- ITPR1 [Hepatocyte ER] => ITPR1 [Hepatocyte ER] (PMID 30343320)

Genes: MAPK8, CASP9, APAF1, CYCS, XIAP, BIRC2, BIRC3, BIRC7, BIRC5, REL, NFKB1, PPP3CA, PPP3CB, PPP3CC, PPP3R1, PPP3R2, ITGAM, ITGB2, FGA, FGB, FGG, NFATC1, NFATC2, NFATC3, NFATC4, NFAT5, PARP1, MAPK9, MAPK10, FOS, JDP2, JUN, CASP3, CASP6, CASP7, AKT1, BAX, BCL2, BID, LTB4R, CAD, CASP8, CFLAR, DFFA, DIABLO, EGF, EGFR, FADD, FAS, FASLG, FPR2, GSK3A, GSK3B, INPP5D, ITPR1, LYN, MCL1, MPO, HSPG2, TNF, TNFRSF1A, TP53, TRADD, PPP2CA, BBC3, PLD2, FOXO3, BCL2L11, CASP12, DDIT3, CTSB, NOX4

Small molecules and drugs: ca2+, dag, ip3, lxa4, pip2, ros, rve1, fatty acid, ca 2+, nadph, nadp

Outcomes and processes: destruction of pathogens, apoptotic process, site of dna damage